MNXR184284: cysteinylglycine-S-conjugate dipeptidase

Reaction: glycine + 3-sulfanylpentan-1-ol-L-cysteine = S-(5-hydroxypentan-3-yl)-L-cysteinylglycine + H2O
Mass and charge balanced.
EC numbers: 3.4.13.23 (cysteinylglycine-S-conjugate dipeptidase)

The same reaction in each source database:
- MetaCyc RXN-19566: S-(5-hydroxypentan-3-yl)-L-cysteinylglycine + H2O => S-(5-hydroxypentan-3-yl)-L-cysteine + glycine
- ModelSEED rxn41862: H2O + 3-sulfanylpentan-1-ol-[CysGly] conjugate = Glycine + 3-sulfanylpentan-1-ol-[Cys] conjugate
